C1a-C1b:*-S1a:C1c-C1c
KEGG reaction class RC01789 (atom-type changes at the reaction centre, the different atoms and the matched atoms)

Substrate-product pairs:
- L-Alanine / L-Cysteine

Reactions:
- [Enzyme]-cysteine + L-Cysteine <=> [Enzyme]-S-sulfanylcysteine + L-Alanine (R07460)
- L-Cysteine + [Protein]-L-cysteine <=> L-Alanine + [Protein]-S-sulfanyl-L-cysteine (R11528)

Orthologs:
- cysteine desulfurase [EC:2.8.1.7] (K04487)
- cysteine desulfurase / selenocysteine lyase [EC:2.8.1.7 4.4.1.16] (K11717)
